A KEGG module

[Required orthologs, block by block]
1. two-component system, NarL family, response regulator EvgA (evgA, bvgA, K07690) Genes: E. coli evgA.
2. complex of membrane fusion protein, multidrug efflux system (mdtE, K18898) + multidrug efflux pump (mdtF, K18899) + outer membrane protein (tolC, bepC, K12340) Genes: E. coli mdtE, mdtF, tolC.

[Logical definition]
K07690 K18898+K18899+K12340

[Organisms with the complete set]
* 85 genomes: Bacteria 85
* Including Escherichia coli K-12 MG1655

Name of this module: Multidrug resistance, efflux pump MdtEF-TolC
KEGG module M00697
Class: Signature modules > Gene set > Drug resistance

[Comment]
* Resistance mechanism: limitation of drug accumulation as a result of active drug efflux

[References]
* Nishino K and Yamaguchi A. EvgA of the two-component signal transduction system modulates production of the yhiUV multidrug transporter in Escherichia coli. J Bacteriol 184:2319-23 (2002) doi:10.1128/JB.184.8.2319-2323.2002
* Fernandez L and Hancock RE. Adaptive and mutational resistance: role of porins and efflux pumps in drug resistance. Clin Microbiol Rev 25:661-81 (2012) doi:10.1128/CMR.00043-12
* Poole K. Efflux-mediated multiresistance in Gram-negative bacteria. Clin Microbiol Infect 10:12-26 (2004) doi:10.1111/j.1469-0691.2004.00763.x
